Itga5: innate immunity interactions
Curated in InnateDB. Organism: Mus musculus.

Itga5 interacts with Irf8 (physical association; Itga5 dna). chromatin immunoprecipitation array, macrophage, ascites, PMID 21731497